mmu-miR-154-5p
Mus musculus, miRTarBase

Content: experimentally tested microRNA to target interactions; genes are those of the organism named

Repressed targets with strong evidence (1):
- Wnt11 (WNT family member 11): Microarray, Luciferase reporter assay, qRT-PCR, Western blot; PMID 25959411

Weak evidence from HITS-CLIP, PMID 21258322 (2):
Als2cl, Gpatch8

Weak evidence from HITS-CLIP, PMID 25083871 (1):
Zc3h11a
